Cofactor biosynthesis: Folate biosynthesis in an organism that the file does not name
Subsystem of OptFlux repository model iLB1027, a genome-scale metabolic model of an organism that the file does not name. It holds 3 reactions and 3 genes.
The model file names no subsystems; reactions are grouped by the subsystem or pathway that their identifiers have in BiGG, VMH, KEGG or MetaCyc, so a group may be only a fragment of its pathway.

reaction | equation | compartment | EC | gene rule | PMID
MTHF3ES_c: 5-methyltetrahydropteroyltri-l-glutamate synthase | 2 ATP + 5-Methyltetrahydrofolate + 2 L-Glutamate => 2 ADP + 2 H+ + 5-Methyltetrahydropteroyltri-L-glutamate + 2 Phosphate | cytoplasm | - | G_308751 | -
THBPOX_m: 5,6,7,8-tetrahydrobiopterin:NADP+ oxidoreductase | Dihydrobiopterin + NADPH + H+ <=> Tetrahydrobiopterin + NADP+ | mitochondrion | - | G_310434 | -
HMDHPS_c: 6-hydroxymethyl-7,8-dihydropterin synthase | 7,8-Dihydroneopterin 3-triphosphate + H2O => H+ + Triphosphate + 2-Amino-4-hydroxy-6-hydroxymethyl-7,8-dihydropteridine + Acetate | cytoplasm | - | G_305410 | -

Genes: G_308751, G_310434, G_305410